glpP regulon
Bacillus subtilis 168, SubtiWiki

transcriptional antiterminator

Regulator gene: sn-glycerol-3-phosphate responding transcription antiterminator
Function: regulation of glycerol and glycerol-3-phosphate utilization
Locus: BSU_09270

Activated targets (5):
Operon glpT-glpQ
  - glpT (BSU_02140), glycerol-3-phosphate permease: antitermination
  - glpQ (BSU_02130), glycerolphosphate diester phosphodiesterase: antitermination
- glpD (BSU_09300), glycerol-3-phosphate dehydrogenase (menaquinone 7): antitermination
Operon glpF-glpK
  - glpF (BSU_09280), glycerol facilitator: antitermination
  - glpK (BSU_09290), glycerol kinase: antitermination
